Organism: Bacillus thuringiensis (strain Al Hakam)

Member: 5-deoxyribose 1-phosphate isomerase, gene drdI (BALH_0338), UniProt A0R946, EC 5.3.1.-
  5-deoxy-alpha-D-ribose 1-phosphate => 5-deoxy-D-ribulose 1-phosphate [RHEA:61296]
  Function: Catalyzes the isomerization of 5-deoxy-alpha-D-ribose 1-phosphate to 5-deoxy-D-ribulose 1-phosphate, as part of a 5-deoxyribose salvage pathway that recycles this toxic radical SAM enzyme by-product to mainstream metabolites.
  Evidence for the pathway: by sequence model

Pathway: Carbohydrate degradation in Bacillus thuringiensis (strain Al Hakam).
